PRKCA
Organism: Homo sapiens

Complexes listed under this subunit:
- PRKCA x3 [PDB; PDB:3iw4]
- PKC-alpha-PLD1-PLC-gamma-2 signaling complex, lacritin stimulated: PLCG2, PRKCA, PLD1 [CORUM, Compleat; PMID 16923831]